A KEGG ortholog group

Functional classification
KEGG Orthology (KO) > Not Included in Pathway or Brite > Unclassified: signaling and cellular processes > Signaling proteins

This ortholog is Bcl-2-like protein 10.
KEGG ortholog K18451
Symbol: BCL2L10

Genes in model organisms
Homo sapiens (human): BCL2L10
Mus musculus (house mouse): Bcl2l10
Rattus norvegicus (rat): Bcl2l10
Danio rerio (zebrafish): bcl2l10

References
Ke N et al. Bcl-B, a novel Bcl-2 family member that differentially binds and regulates Bax and Bak. J Biol Chem 276:12481-4 (2001) PMID:11278245
